Olfr248 (MGI:MGI:3030082)
Organism: Mus musculus
Type: Gene Ontology causal activity model

Annotated activities:
- Or10x4 acts causally upstream of or within G protein-coupled receptor signaling pathway [sequence alignment: PMID 14611657]
- Or10x4 acts causally upstream of or within sensory perception of smell [sequence alignment: PMID 14611657]
- Or10x4 has olfactory receptor activity [sequence alignment: PMID 14611657]
Other statements:
- Or10x4 (located in membrane) [sequence alignment: PMID 14611657]